FOXK2: innate immunity interactions
Curated in InnateDB. Organism: Homo sapiens.

Complex of 12 interactors (physical association). anti tag coimmunoprecipitation, epithelial cell, embryonic kidney cell line, PMID 21903422
IL2 physically interacts with FOXK2 (physical interaction; IL2 dna). electrophoretic mobility supershift assay, T cell, T-lymphocyte cell line, PMID 9065434; electrophoretic mobility shift assay, PMID 9065434